# aromatic prenyltransferase
KEGG ortholog K14129
EC: 2.5.1.-

[Functional classification]
- KEGG Orthology (KO) > Brite Hierarchies > Protein families: metabolism > Prenyltransferases
- Prenyltransferases > Compound prenylation > ABBA prenyltransferase

[References]
- Kuzuyama T et al. Structural basis for the promiscuous biosynthetic prenylation of aromatic natural products. Nature 435:983-7 (2005) doi:10.1038/nature03668
